Pathway: 1-deoxy-D-xylulose 5-phosphate biosynthesis
Organism: Ruegeria sp. (strain TM1040) (Silicibacter sp.)

Class: Metabolic intermediate biosynthesis

Sub-pathway: 1-deoxy-D-xylulose 5-phosphate from D-glyceraldehyde 3-phosphate and pyruvate
Step 1 of 1: 1-deoxy-D-xylulose-5-phosphate synthase, gene dxs (TM1040_2920), UniProt Q1GCG4, EC 2.2.1.7
  D-glyceraldehyde 3-phosphate + pyruvate + H(+) = 1-deoxy-D-xylulose 5-phosphate + CO2 [RHEA:12605]
  Cofactors: Mg(2+), thiamine diphosphate
  Function: Catalyzes the acyloin condensation reaction between C atoms 2 and 3 of pyruvate and glyceraldehyde 3-phosphate to yield 1-deoxy-D-xylulose-5-phosphate (DXP).
  Evidence for the pathway: by sequence model
